A KEGG ortholog group

Pathways:
Oxidative phosphorylation (map00190)
Metabolic pathways (map01100)
Two-component system (map02020)
Cardiac muscle contraction (map04260)
Thermogenesis (map04714)
Non-alcoholic fatty liver disease (map04932)
Alzheimer disease (map05010)
Parkinson disease (map05012)
Amyotrophic lateral sclerosis (map05014)
Huntington disease (map05016)
Prion disease (map05020)
Pathways of neurodegeneration - multiple diseases (map05022)
Chemical carcinogenesis - reactive oxygen species (map05208)
Diabetic cardiomyopathy (map05415)

Modules:
Cytochrome bc1 complex respiratory unit (M00151)
Cytochrome bc1 complex (M00152)

Diseases:
Leber hereditary optic atrophy (H00068)
MELAS syndrome (H01347)
Kearns-Sayre syndrome (H01355)

Functional classification:
KEGG Orthology (KO) > Brite Hierarchies > Protein families: genetic information processing > Mitochondrial biogenesis
Mitochondrial biogenesis > Mitochondrial DNA transcription, translation, and replication factors > Mitochondrial DNA-encoded proteins > Mitochondrial respiratory chain complex III

The ortholog described above: ubiquinol-cytochrome c reductase cytochrome b subunit
KEGG ortholog K00412
Symbol: CYTB, petB

Genes in model organisms:
Homo sapiens (human): MT-CYB
Mus musculus (house mouse): mt-Cytb
Drosophila melanogaster (fruit fly): CYTB
Caenorhabditis elegans (nematode): CYTB
Saccharomyces cerevisiae (budding yeast): COB, BI2, BI3, BI4
Arabidopsis thaliana (thale cress): AT2G07727, cob
Rattus norvegicus (rat): mt-Cytb
Danio rerio (zebrafish): mt-cyb
Schizosaccharomyces pombe (fission yeast): cob
Oryza sativa japonica (Japanese rice): cob
Pseudomonas aeruginosa PAO1: PA4430

Cross-references:
COG: COG1290

References:
Shan B et al. Interferon selectively inhibits the expression of mitochondrial genes: a novel pathway for interferon-mediated responses. EMBO J 9:4307-14 (1990) PMID:2176148
